Pathway figure: Pathways for molecular targeting in prostate cancer radiotherapy
Paper: Mechanistic Insights into Molecular Targeting and Combined Modality Therapy for Aggressive, Localized Prostate Cancer. Alan Dal Pra, et al. Front Oncol. 2016;6:24. PMC4754414, F1
Text mining of the figure suggests these Homo sapiens genes: AR, CYP17A1, HIF1A, MTOR, ATM, ATR, MRE11, RAD51, MDC1, PTEN, BRCA2, RAD51D, XRCC3, XRCC4

Caption: Pathways for molecular targeting in prostate cancer radiotherapy. Several pathways can serve as potential targets in attempt to modulate radiotherapy response and enhance clinical outcomes in non-indolent, localized prostate cancers. This figure depicts four important pathways involved in disease progression and radiation response along with its potential targets. (A) Androgen Receptor (AR) Pathway. AR has a central role in the transcription of several genes important in the survival and proliferation of prostate cancerous cells. Several new agents have been explored in castration-resistant prostate cancers with encouraging results. In localized disease, when combined with radiotherapy, these novel therapies also constitute a promising avenue for cure. (B) Hypoxia. Hypoxia modulation constitutes an important way to improve clinical outcomes following prostate cancer radiotherapy. Tumor hypoxia fraction can be targeted either by hypoxia cell radiosensitizers, enhancing oxygen delivery, or decreasing oxygen consumption. (C) DNA Damage Response (DDR) Pathway. Figure shows simplified DDR scheme with agents acting in different repair processes including Base Excision Repair (BER), Single Strand Break (SSB), Non-homologous End-Joining (NHEJ), and Homologous Recombination. Targeting cell cycle checkpoint can lead to cells with abrogated G1 and G2 checkpoints and accumulation of DNA breaks resulting in mitotic catastrophe. The use of these agents with RT would be expected to lead to increased residual SSBs and DSBs that can be tracked by DNA repair foci within irradiated tumor and normal tissues. In addition, the use of some of these inhibitors (e.g., PARP inhibitors) may lead to cytotoxicity as single agents based on the concept of synthetic lethality. (D) PI3K/AKT/mTOR Pathway. Proliferation of prostate cancer cells is under control of the PI3K/AKT/mTOR signaling. As major growth factor receptors (e.g., EGFR, VEGFR) require this downstream kinase pathway, it is also promising target for radiosensitization through inhibitors of mono- or multiple actions.
